Folylpolyglutamate synthase (MET7, YOR241W, UniProt Q08645); also called Folylpoly-gamma-glutamate synthetase, FPGS, Tetrahydrofolylpolyglutamate synthase, Tetrahydrofolate synthase

Organism: Saccharomyces cerevisiae S288C
EC: 6.3.2.17
Location: Mitochondrion. Cytoplasm
General function: Coenzyme transport and metabolism
Specific function: Conversion of folates to polyglutamate derivatives

Pathways
Folate biosynthesis (ec00790)

Reactions
Adenosine triphosphate + 5,6,7,8-Tetrahydrofolic acid + L-Glutamic acid <=> phosphate + 5,6,7,8-tetrahydrofolyl-L-glutamic acid + hydron + ADP

Metabolites
Adenosine triphosphate; L-Glutamic acid; 5,6,7,8-Tetrahydrofolic acid; 5,6,7,8-tetrahydrofolyl-L-glutamic acid; hydron; phosphate; ADP

Gene Ontology
Function: binding; nucleoside binding; purine nucleoside binding; adenyl nucleotide binding; adenyl ribonucleotide binding; ATP binding; acid-amino acid ligase activity; tetrahydrofolylpolyglutamate synthase activity; catalytic activity; ligase activity; ligase activity, forming carbon-nitrogen bonds
Process: biosynthetic process; cellular metabolic process; cellular aromatic compound metabolic process; folic acid and derivative metabolic process; metabolic process; folic acid and derivative biosynthetic process

References
PMID 8972580, PMID 9169874, PMID 17322287, PMID 10799479, PMID 10775416, PMID 14562106